Avermectin B1a aglycone (cpd08776) in ModelSEED biochemistry

formula C34H48O8, charge 0, mass 584.0; SMILES CCC(C)[C@H]1O[C@]2(C=C[C@@H]1C)C[C@@H]1C[C@@H](C/C=C(\C)[C@@H](O)[C@@H](C)/C=C/C=C3\CO[C@@H]4[C@H](O)C(C)=C[C@@H](C(=O)O1)[C@]34O)O2; InChIKey XLEUIYGDSWMLCR-NIDSZCIBSA-N

KEGG C11979

Formed in:
- NADPH + H+ + 5-Oxoavermectin ''1a'' aglycone <=> NADP + Avermectin B1a aglycone (rxn04334)
Consumed in:
- S-Adenosyl-L-methionine + Avermectin B1a aglycone <=> S-Adenosyl-homocysteine + H+ + Avermectin A1a aglycone (rxn04338, EC 2.1.1.-)
- dTDP-L-oleandrose + Avermectin B1a aglycone <=> H+ + dTDP + Avermectin B1a monosaccharide (rxn04349, EC 2.4.1.-)